Biological Factors
Homo sapiens, Comparative Toxicogenomics Database, MeSH D001685

Biological Factors results in increased expression of mRNA:
- ABCC2, ACYP2, ADH1A, AMY2A, ATP1A1, BIRC2, BIRC3, C3, CAMLG, CCR5, CETP, CHST15, CPT1A, CSF1, CSF1R, CYP1A1, CYP1A2, CYP1B1, CYP24A1, CYP2D6, CYP2S1, CYP3A5, CYP3A7, CYP4V2, CYP8B1, EGFR, EPHA2, FCGR2A, FCGR2C, HPRT1, IFNAR1, IFNAR2, IFNGR2, IGF1R, IKBKB, IL17A, IL1R1, IL1R2, IL1RN, IL23A, IL2RG, IL3RA, IL4R, IL6R, IMPDH1, INPP5D, INSR, KLRC1, LGALS3, MGST2, MTR, NFKB2, NFKBIA, NFKBIE, NFKBIZ, PDCD1, PDE4A, PDE5A, PLA2G2A, PLA2G5, PLA2G7, PPARD, PPARG, PPARGC1A, PPARGC1B, PPP3CC, SERPINE1, SLC7A11, SMAD3, SMPD1, SULT1C4, TFPI, TGFB1, TGFB1I1, TLR4, TNFAIP1, TNFAIP3, TNFAIP8, TNFRSF10B, TNFRSF10C, TNFRSF11B, TNFRSF12A, TNFRSF13B, TNFRSF14, TNFRSF1A, TNFRSF21, TNFRSF25, TNFRSF9, TNFSF10, TNFSF14, TTR, XIAP (PMID 32739440)

Biological Factors results in decreased expression of mRNA:
- ACAT2, ACTA2, ADORA1, AKR1C2, AKR1D1, AKR7A2, ALDH1A1, ALDH2, CASP3, CHST3, CHST9, CYP26C1, CYP27A1, CYP3A43, CYP4F12, CYP4F2, CYP4F3, CYP51A1, DHCR24, DHCR7, EBP, EPOR, FASN, FDFT1, FDPS, GABRA2, GABRG3, GSS, GSTA1, GSTA2, GSTA3, GSTA4, GSTCD, GSTM1, GSTM2, GSTM4, HMGCR, HMGCS1, HMOX1, HSD17B7, IDI1, IMPDH2, LBR, LSS, LYN, MGST1, MSMO1, MVD, MVK, NPC1L1, NR1H4, NR3C1, NSDHL, PDE7A, PLA2G1B, POLA1, PPAT, RARA, RXRA, SC5D, SMAD7, SOAT1, SQLE, SREBF1, SULT1E1, TM7SF2, TIPE1, TIPE3, TNFRSF11A, TNFRSF19, TSPO, UGT2A3, UGT2B10, UGT2B11, UGT2B28, UGT2B4, UGT2B7 (PMID 32739440)

Biological Factors deficiency results in decreased expression of mRNA:
- CERS2, CERS5, CERS6, DEGS1 (PMID 27635674)

Biological Factors results in increased expression of protein:
- AHR, CYP1A1 (PMID 32739440)

Biological Factors results in decreased expression of protein:
- FASN (PMID 32739440)

Biological Factors deficiency results in increased degradation of protein modified form:
- MAP1LC3B (PMID 27635674)

Biological Factors affects the expression of mRNA:
- PDE4D (PMID 32739440)

Interactions in context:
- 3-(5-(2,3-dichlorophenyl)-1H-tetrazol-1-yl)methylpyridine inhibits the reaction [[[lipopolysaccharide, Escherichia coli O111 B4 co-treated with Adenosine Triphosphate] results in increased secretion of Biological Factors] which results in increased expression of ACTA2 mRNA] (PMID 32721574)
- 3-(5-(2,3-dichlorophenyl)-1H-tetrazol-1-yl)methylpyridine inhibits the reaction [[[lipopolysaccharide, Escherichia coli O111 B4 co-treated with Adenosine Triphosphate] results in increased secretion of Biological Factors] which results in increased expression of ACTA2 protein] (PMID 32721574)
- Adenosine Triphosphate promotes the reaction [[lipopolysaccharide, Escherichia coli O111 B4 results in increased secretion of Biological Factors] which results in increased expression of ACTA2 mRNA] (PMID 32721574)
- Adenosine Triphosphate promotes the reaction [[lipopolysaccharide, Escherichia coli O111 B4 results in increased secretion of Biological Factors] which results in increased expression of ACTA2 protein] (PMID 32721574)
- ethyl 6-(N-(2-chloro-4-fluorophenyl)sulfamoyl)cyclohex-1-ene-1-carboxylate inhibits the reaction [[[lipopolysaccharide, Escherichia coli O111 B4 co-treated with Adenosine Triphosphate] results in increased secretion of Biological Factors] which results in increased expression of ACTA2 mRNA] (PMID 32721574)
- ethyl 6-(N-(2-chloro-4-fluorophenyl)sulfamoyl)cyclohex-1-ene-1-carboxylate inhibits the reaction [[[lipopolysaccharide, Escherichia coli O111 B4 co-treated with Adenosine Triphosphate] results in increased secretion of Biological Factors] which results in increased expression of ACTA2 protein] (PMID 32721574)
- L 709049 inhibits the reaction [[[lipopolysaccharide, Escherichia coli O111 B4 co-treated with Adenosine Triphosphate] results in increased secretion of Biological Factors] which results in increased expression of ACTA2 mRNA] (PMID 32721574)
- L 709049 inhibits the reaction [[[lipopolysaccharide, Escherichia coli O111 B4 co-treated with Adenosine Triphosphate] results in increased secretion of Biological Factors] which results in increased expression of ACTA2 protein] (PMID 32721574)
- [[lipopolysaccharide, Escherichia coli O111 B4 co-treated with Adenosine Triphosphate] results in increased secretion of Biological Factors] which results in increased expression of ACTA2 mRNA (PMID 32721574)
- [[lipopolysaccharide, Escherichia coli O111 B4 co-treated with Adenosine Triphosphate] results in increased secretion of Biological Factors] which results in increased expression of ACTA2 protein (PMID 32721574)
- [lipopolysaccharide, Escherichia coli O111 B4 results in increased secretion of Biological Factors] which results in increased expression of ACTA2 mRNA (PMID 32721574)
- [lipopolysaccharide, Escherichia coli O111 B4 results in increased secretion of Biological Factors] which results in increased expression of ACTA2 protein (PMID 32721574)
- ATG5 protein inhibits the reaction [Biological Factors deficiency results in increased lipidation of MAP1LC3B protein] (PMID 27635674)
- 3-(5-(2,3-dichlorophenyl)-1H-tetrazol-1-yl)methylpyridine inhibits the reaction [[[lipopolysaccharide, Escherichia coli O111 B4 co-treated with Adenosine Triphosphate] results in increased secretion of Biological Factors] which results in increased expression of COL1A1 mRNA] (PMID 32721574)
- 3-(5-(2,3-dichlorophenyl)-1H-tetrazol-1-yl)methylpyridine inhibits the reaction [[[lipopolysaccharide, Escherichia coli O111 B4 co-treated with Adenosine Triphosphate] results in increased secretion of Biological Factors] which results in increased expression of COL1A1 protein] (PMID 32721574)
- Adenosine Triphosphate promotes the reaction [[lipopolysaccharide, Escherichia coli O111 B4 results in increased secretion of Biological Factors] which results in increased expression of COL1A1 mRNA] (PMID 32721574)
- Adenosine Triphosphate promotes the reaction [[lipopolysaccharide, Escherichia coli O111 B4 results in increased secretion of Biological Factors] which results in increased expression of COL1A1 protein] (PMID 32721574)
- ethyl 6-(N-(2-chloro-4-fluorophenyl)sulfamoyl)cyclohex-1-ene-1-carboxylate inhibits the reaction [[[lipopolysaccharide, Escherichia coli O111 B4 co-treated with Adenosine Triphosphate] results in increased secretion of Biological Factors] which results in increased expression of COL1A1 mRNA] (PMID 32721574)
- ethyl 6-(N-(2-chloro-4-fluorophenyl)sulfamoyl)cyclohex-1-ene-1-carboxylate inhibits the reaction [[[lipopolysaccharide, Escherichia coli O111 B4 co-treated with Adenosine Triphosphate] results in increased secretion of Biological Factors] which results in increased expression of COL1A1 protein] (PMID 32721574)
- L 709049 inhibits the reaction [[[lipopolysaccharide, Escherichia coli O111 B4 co-treated with Adenosine Triphosphate] results in increased secretion of Biological Factors] which results in increased expression of COL1A1 mRNA] (PMID 32721574)
- L 709049 inhibits the reaction [[[lipopolysaccharide, Escherichia coli O111 B4 co-treated with Adenosine Triphosphate] results in increased secretion of Biological Factors] which results in increased expression of COL1A1 protein] (PMID 32721574)
- [[lipopolysaccharide, Escherichia coli O111 B4 co-treated with Adenosine Triphosphate] results in increased secretion of Biological Factors] which results in increased expression of COL1A1 mRNA (PMID 32721574)
- [[lipopolysaccharide, Escherichia coli O111 B4 co-treated with Adenosine Triphosphate] results in increased secretion of Biological Factors] which results in increased expression of COL1A1 protein (PMID 32721574)
- [lipopolysaccharide, Escherichia coli O111 B4 results in increased secretion of Biological Factors] which results in increased expression of COL1A1 mRNA (PMID 32721574)
- [lipopolysaccharide, Escherichia coli O111 B4 results in increased secretion of Biological Factors] which results in increased expression of COL1A1 protein (PMID 32721574)
- Biological Factors results in increased expression of and results in increased secretion of CSF2 protein (PMID 32739440)
- Biological Factors results in increased expression of and results in increased secretion of CSF3 protein (PMID 32739440)
- Tetrachlorodibenzodioxin promotes the reaction [Biological Factors results in increased expression of CYP1A2 mRNA] (PMID 32739440)
- Tetrachlorodibenzodioxin promotes the reaction [Biological Factors results in increased expression of CYP1B1 mRNA] (PMID 32739440)
- Biological Factors results in increased expression of and results in increased secretion of FGF2 protein (PMID 32739440)
- [Anti-Inflammatory Agents binds to and results in decreased activity of GPR4 protein] inhibits the reaction [[Biological Factors binds to Sugars] which results in increased expression of IL1B mRNA] (PMID 32370492)
- [Anti-Inflammatory Agents binds to and results in decreased activity of GPR4 protein] inhibits the reaction [[Biological Factors binds to Sugars] which results in increased expression of IL1B protein] (PMID 32370492)
- [Anti-Inflammatory Agents binds to and results in decreased activity of GPR4 protein] inhibits the reaction [[Biological Factors binds to Sugars] which results in increased expression of IL6 mRNA] (PMID 32370492)
- [Anti-Inflammatory Agents binds to and results in decreased activity of GPR4 protein] inhibits the reaction [[Biological Factors binds to Sugars] which results in increased expression of IL6 protein] (PMID 32370492)
- [Anti-Inflammatory Agents binds to and results in decreased activity of GPR4 protein] inhibits the reaction [[Biological Factors binds to Sugars] which results in increased expression of MMP13 mRNA] (PMID 32370492)
- [Anti-Inflammatory Agents binds to and results in decreased activity of GPR4 protein] inhibits the reaction [[Biological Factors binds to Sugars] which results in increased expression of MMP13 protein] (PMID 32370492)
- [Anti-Inflammatory Agents binds to and results in decreased activity of GPR4 protein] inhibits the reaction [[Biological Factors binds to Sugars] which results in increased expression of MMP3 mRNA] (PMID 32370492)
- [Anti-Inflammatory Agents binds to and results in decreased activity of GPR4 protein] inhibits the reaction [[Biological Factors binds to Sugars] which results in increased expression of MMP3 protein] (PMID 32370492)
- [Anti-Inflammatory Agents binds to and results in decreased activity of GPR4 protein] inhibits the reaction [[Biological Factors binds to Sugars] which results in increased expression of NOS2 mRNA] (PMID 32370492)
- [Anti-Inflammatory Agents binds to and results in decreased activity of GPR4 protein] inhibits the reaction [[Biological Factors binds to Sugars] which results in increased expression of NOS2 protein] (PMID 32370492)
- [Anti-Inflammatory Agents binds to and results in decreased activity of GPR4 protein] inhibits the reaction [[Biological Factors binds to Sugars] which results in increased expression of PTGS2 mRNA] (PMID 32370492)
- [Anti-Inflammatory Agents binds to and results in decreased activity of GPR4 protein] inhibits the reaction [[Biological Factors binds to Sugars] which results in increased expression of PTGS2 protein] (PMID 32370492)
- [Anti-Inflammatory Agents binds to and results in decreased activity of GPR4 protein] inhibits the reaction [[Biological Factors binds to Sugars] which results in increased expression of TNF mRNA] (PMID 32370492)
- [Anti-Inflammatory Agents binds to and results in decreased activity of GPR4 protein] inhibits the reaction [[Biological Factors binds to Sugars] which results in increased expression of TNF protein] (PMID 32370492)
- [Biological Factors binds to Sugars] which results in increased expression of GPR4 mRNA (PMID 32370492)
- [Biological Factors binds to Sugars] which results in increased expression of GPR4 protein (PMID 32370492)
- [Biological Factors binds to Sugars] which results in increased expression of IL1B mRNA (PMID 32370492)
- [Biological Factors binds to Sugars] which results in increased expression of IL1B protein (PMID 32370492)
- conotoxin alpha-RgIA, Conus regius analog inhibits the reaction [[NAD results in increased secretion of Biological Factors] inhibits the reaction [3'-O-(4-benzoyl)benzoyladenosine 5'-triphosphate results in increased secretion of IL1B protein]] (PMID 29642561)
- [NAD results in increased secretion of Biological Factors] inhibits the reaction [3'-O-(4-benzoyl)benzoyladenosine 5'-triphosphate results in increased secretion of IL1B protein] (PMID 29642561)
- [Biological Factors binds to Sugars] which results in increased expression of IL6 mRNA (PMID 32370492)
- [Biological Factors binds to Sugars] which results in increased expression of IL6 protein (PMID 32370492)
- Biological Factors results in increased expression of and results in increased secretion of IL6 protein (PMID 32739440)
- [aloxistatin co-treated with pepstatin] inhibits the reaction [Biological Factors deficiency results in increased degradation of MAP1LC3B protein modified form] (PMID 27635674)
- [aloxistatin co-treated with pepstatin] inhibits the reaction [Biological Factors deficiency results in increased lipidation of MAP1LC3B protein] (PMID 27635674)
- Biological Factors deficiency results in increased expression of and affects the localization of and results in increased lipidation of MAP1LC3B protein (PMID 27635674)
- [Biological Factors binds to Sugars] which results in increased expression of MMP13 mRNA (PMID 32370492)
- [Biological Factors binds to Sugars] which results in increased expression of MMP13 protein (PMID 32370492)
- [Biological Factors binds to Sugars] which results in increased expression of MMP3 mRNA (PMID 32370492)
- [Biological Factors binds to Sugars] which results in increased expression of MMP3 protein (PMID 32370492)
- [Biological Factors binds to Sugars] which results in increased expression of NOS2 mRNA (PMID 32370492)
- [Biological Factors binds to Sugars] which results in increased expression of NOS2 protein (PMID 32370492)
- [Biological Factors binds to Sugars] which results in increased expression of PTGS2 mRNA (PMID 32370492)
- [Biological Factors binds to Sugars] which results in increased expression of PTGS2 protein (PMID 32370492)
- SNCA gene mutant form results in increased susceptibility to Biological Factors (PMID 32949572)
- [Protein Kinase Inhibitors results in decreased activity of SRPK1 protein] which results in increased secretion of Biological Factors (PMID 35568131)
- Biological Factors results in increased expression of and results in increased secretion of TGFA protein (PMID 32739440)
- [Biological Factors binds to Sugars] which results in increased expression of TNF mRNA (PMID 32370492)
- [Biological Factors binds to Sugars] which results in increased expression of TNF protein (PMID 32370492)

Effects on cell and tissue processes:
- Biological Factors affects ATP metabolic process, in Lymphocytes (PMID 29719092)
- Biological Factors affects ATP metabolic process, in Monocytes (PMID 29719092)
- Biological Factors affects ATP metabolic process, in Hep G2 Cells (PMID 32739440)
- [Biological Factors affects ATP metabolic process] which results in decreased abundance of Adenosine Triphosphate, in Lymphocytes (PMID 29719092)
- [Biological Factors affects ATP metabolic process] which results in decreased abundance of Adenosine Triphosphate, in Monocytes (PMID 29719092)
- [Biological Factors affects ATP metabolic process] which results in decreased abundance of Adenosine Triphosphate, in Hep G2 Cells (PMID 32739440)
- Biological Factors affects cholesterol metabolic process, in Hep G2 Cells (PMID 32739440)
- [Biological Factors affects cholesterol metabolic process] which results in increased abundance of Cholesterol, in Hep G2 Cells (PMID 32739440)
- Lovastatin inhibits the reaction [Biological Factors affects cholesterol metabolic process], in Hep G2 Cells (PMID 32739440)
- Lovastatin inhibits the reaction [[Biological Factors affects cholesterol metabolic process] which results in increased abundance of Cholesterol], in Hep G2 Cells (PMID 32739440)
- [[Protein Kinase Inhibitors results in decreased activity of SRPK1 protein] which results in increased secretion of Biological Factors] which results in decreased endothelial tube formation, in Human Umbilical Vein Endothelial Cells (PMID 35568131)
- Biological Factors results in increased glutathione metabolic process, in Lymphocytes (PMID 29719092)
- Biological Factors results in increased glutathione metabolic process, in Monocytes (PMID 29719092)
- [Biological Factors results in increased glutathione metabolic process] which results in decreased abundance of Glutathione, in Lymphocytes (PMID 29719092)
- [Biological Factors results in increased glutathione metabolic process] which results in decreased abundance of Glutathione, in Monocytes (PMID 29719092)
- Biological Factors results in decreased lipid droplet formation, in Hep G2 Cells (PMID 32739440)
- Biological Factors results in decreased lysosomal membrane organization, in Lymphocytes (PMID 29719092)
- Biological Factors results in decreased lysosomal membrane organization, in Monocytes (PMID 29719092)
- ATG5 protein inhibits the reaction [Biological Factors deficiency results in increased negative regulation of cell population proliferation], in Astrocytes, Cell Line, Tumor (PMID 27635674)
- Biological Factors deficiency results in increased negative regulation of cell population proliferation, in Astrocytes, Cell Line, Tumor (PMID 27635674)
- Biological Factors results in increased negative regulation of cell population proliferation, in Lymphocytes (PMID 29719092)
- Biological Factors results in increased negative regulation of cell population proliferation, in Monocytes (PMID 29719092)
- [[Protein Kinase Inhibitors results in decreased activity of SRPK1 protein] which results in increased secretion of Biological Factors] which results in increased negative regulation of endothelial cell migration, in Human Umbilical Vein Endothelial Cells (PMID 35568131)
- Biological Factors results in decreased outer mitochondrial membrane organization, in Lymphocytes (PMID 29719092)
- Biological Factors results in decreased outer mitochondrial membrane organization, in Monocytes (PMID 29719092)
- [[TGFB1 protein results in increased positive regulation of hepatic stellate cell activation] which results in increased secretion of Biological Factors] which results in increased positive regulation of actin filament polymerization, in Hepatocytes, Cell Line, Tumor (PMID 35366062)
- [[[aristolochic acid I results in increased positive regulation of secretion by cell] which results in increased secretion of Biological Factors] which results in increased susceptibility to aristolochic acid I] which results in increased positive regulation of apoptotic process, in Kidney Tubules, Epithelial Cells, Cell Line, Transformed (PMID 34677723)
- [aloxistatin co-treated with pepstatin] inhibits the reaction [Biological Factors deficiency results in increased positive regulation of autophagy], in Astrocytes, Cell Line, Tumor (PMID 27635674)
- Biological Factors deficiency results in increased positive regulation of autophagy, in Astrocytes, Cell Line, Tumor (PMID 27635674)
- [Rotenone results in increased positive regulation of cellular senescence] which results in increased secretion of Biological Factors, in Fetus, Cerebellum, Astrocytes, Extracellular Fluid (PMID 32949572)
- Biological Factors results in increased positive regulation of collagen biosynthetic process, in Hep G2 Cells (PMID 32739440)
- [Anti-Inflammatory Agents binds to and results in decreased activity of GPR4 protein] inhibits the reaction [[Biological Factors binds to Sugars] which results in increased positive regulation of collagen catabolic process], in Chondrocytes, Cell Line (PMID 32370492)
- [Biological Factors binds to Sugars] which results in increased positive regulation of collagen catabolic process, in Chondrocytes, Cell Line (PMID 32370492)
- [[lipopolysaccharide, Escherichia coli O111 B4 co-treated with Adenosine Triphosphate] results in increased secretion of Biological Factors] which results in increased positive regulation of cytosolic calcium ion concentration, in Hepatic Stellate Cells, Cell Line (PMID 32721574)
- [[TGFB1 protein results in increased positive regulation of hepatic stellate cell activation] which results in increased secretion of Biological Factors] which results in increased positive regulation of epithelial to mesenchymal transition, in Hepatocytes, Cell Line, Tumor (PMID 35366062)
- [TGFB1 protein results in increased positive regulation of hepatic stellate cell activation] which results in increased secretion of Biological Factors, in Hepatic Stellate Cells, Cell Line, Transformed (PMID 35366062)
- [[TGFB1 protein results in increased positive regulation of hepatic stellate cell activation] which results in increased secretion of Biological Factors] which results in increased positive regulation of SMAD protein signal transduction, in Hepatocytes, Cell Line, Tumor (PMID 35366062)
- [[lipopolysaccharide, Escherichia coli O111 B4 co-treated with Adenosine Triphosphate] results in increased positive regulation of macrophage activation] which results in increased secretion of Biological Factors, in THP-1 Cells (PMID 32721574)
- [lipopolysaccharide, Escherichia coli O111 B4 results in increased positive regulation of macrophage activation] which results in increased secretion of Biological Factors, in THP-1 Cells (PMID 32721574)
- Biological Factors results in decreased positive regulation of mitochondrial membrane potential, in Lymphocytes (PMID 29719092)
- Biological Factors results in decreased positive regulation of mitochondrial membrane potential, in Monocytes (PMID 29719092)
- [SNCA gene mutant form results in increased susceptibility to Biological Factors] which results in increased positive regulation of neuron apoptotic process, in Induced Pluripotent Stem Cells, Neural Stem Cells, Dopaminergic Neurons, Cells, Cultured (PMID 32949572)
- [Anti-Inflammatory Agents binds to and results in decreased activity of GPR4 protein] inhibits the reaction [[Biological Factors binds to Sugars] which results in increased positive regulation of NF-kappaB transcription factor activity], in Chondrocytes, Cell Line (PMID 32370492)
- [Biological Factors binds to Sugars] which results in increased positive regulation of NF-kappaB transcription factor activity, in Chondrocytes, Cell Line (PMID 32370492)
- [Anti-Inflammatory Agents binds to and results in decreased activity of GPR4 protein] inhibits the reaction [[Biological Factors binds to Sugars] which results in increased positive regulation of nitric oxide biosynthetic process], in Chondrocytes, Cell Line (PMID 32370492)
- [Anti-Inflammatory Agents binds to and results in decreased activity of GPR4 protein] inhibits the reaction [[Biological Factors binds to Sugars] which results in increased positive regulation of prostaglandin biosynthetic process], in Chondrocytes, Cell Line (PMID 32370492)
- [Anti-Inflammatory Agents binds to and results in decreased activity of GPR4 protein] inhibits the reaction [[[Biological Factors binds to Sugars] which results in increased positive regulation of prostaglandin biosynthetic process] which results in increased abundance of Dinoprostone], in Chondrocytes, Cell Line (PMID 32370492)
- [Biological Factors binds to Sugars] which results in increased positive regulation of prostaglandin biosynthetic process, in Chondrocytes, Cell Line (PMID 32370492)
- [[Biological Factors binds to Sugars] which results in increased positive regulation of prostaglandin biosynthetic process] which results in increased abundance of Dinoprostone, in Chondrocytes, Cell Line (PMID 32370492)
- [Anti-Inflammatory Agents binds to and results in decreased activity of GPR4 protein] inhibits the reaction [[[Biological Factors binds to Sugars] which results in increased positive regulation of protein localization to nucleus] which affects the localization of RELA protein], in Chondrocytes, Cell Line (PMID 32370492)
- [Biological Factors binds to Sugars] which results in increased positive regulation of protein localization to nucleus, in Chondrocytes, Cell Line (PMID 32370492)
- [[Biological Factors binds to Sugars] which results in increased positive regulation of protein localization to nucleus] which affects the localization of RELA protein, in Chondrocytes, Cell Line (PMID 32370492)
- Biological Factors results in increased positive regulation of reactive oxygen species biosynthetic process, in Lymphocytes (PMID 29719092)
- Biological Factors results in increased positive regulation of reactive oxygen species biosynthetic process, in Monocytes (PMID 29719092)
- Biological Factors results in increased positive regulation of release of cytochrome c from mitochondria, in Lymphocytes (PMID 29719092)
- Biological Factors results in increased positive regulation of release of cytochrome c from mitochondria, in Monocytes (PMID 29719092)
- [aristolochic acid I results in increased positive regulation of secretion by cell] which results in increased secretion of Biological Factors, in THP-1 Cells (PMID 34677723)
- [[aristolochic acid I results in increased positive regulation of secretion by cell] which results in increased secretion of Biological Factors] which results in increased susceptibility to aristolochic acid I, in Kidney Tubules, Epithelial Cells, Cell Line, Transformed (PMID 34677723)
- [[[aristolochic acid I results in increased positive regulation of secretion by cell] which results in increased secretion of Biological Factors] which results in increased susceptibility to aristolochic acid I] which results in increased expression of CASP3 protein modified form, in Kidney Tubules, Epithelial Cells, Cell Line, Transformed (PMID 34677723)
- [[[aristolochic acid I results in increased positive regulation of secretion by cell] which results in increased secretion of Biological Factors] which results in increased susceptibility to aristolochic acid I] which results in increased expression of HAVCR1 protein, in Kidney Tubules, Epithelial Cells, Cell Line, Transformed (PMID 34677723)
- [[[aristolochic acid I results in increased positive regulation of secretion by cell] which results in increased secretion of Biological Factors] which results in increased susceptibility to aristolochic acid I] which results in increased expression of NOX4 protein, in Kidney Tubules, Epithelial Cells, Cell Line, Transformed (PMID 34677723)
- Biological Factors results in increased response to statin, in Hep G2 Cells (PMID 32739440)
- [Biological Factors results in increased response to statin] which results in increased susceptibility to Lovastatin, in Hep G2 Cells (PMID 32739440)
- Biological Factors deficiency affects sphingolipid metabolic process, in Astrocytes, Cell Line, Tumor, Microsomes (PMID 27635674)
- [Biological Factors deficiency affects sphingolipid metabolic process] which results in decreased abundance of dihydroceramide, in Astrocytes, Cell Line, Tumor, Microsomes (PMID 27635674)
